MNXR96186: UDP-GlcNAc:betaGal beta-1,3-N-acetylglucosaminyltransferase 3, Golgi apparatus

Reaction: UDP + Gal-Gal-Gal-Gal-Glc-Cer (homo sapiens) = UDP-alpha-D-galactose + Gal-Gal-Gal-Glc-Cer (homo sapiens)
Not balanced or not checked.

The same reaction in each source database:
- BiGG B3GNT32g (UDP-GlcNAc:betaGal beta-1,3-N-acetylglucosaminyltransferase 3, Golgi apparatus): H+ + Gal-Gal-Gal-Gal-Glc-Cer (homo sapiens) + UDP C9H11N2O12P2 = UDPgalactose + Gal-Gal-Gal-Glc-Cer (homo sapiens)
